EC 2.7.7.42: [glutamine synthetase] adenylyltransferase (BRENDA) (part 2 of 2)
Reaction: ATP + [glutamine synthetase]-L-tyrosine = diphosphate + [glutamine synthetase]-O4-(5'-adenylyl)-L-tyrosine

Clancy, P.; Xu, Y.; van Heeswijk, W.C.; Vasudevan, S.G.; Ollis, D.L. The domains carrying the opposing activities in adenylyltransferase are separated by a central regulatory domain (2007), FEBS J., 274, 2865-2877.
Organisms: Escherichia coli
Substrates and products: adenylyl-[glutamine synthase] + phosphate <=> glutamine synthase + ADP (deadenylylation reaction); glutamine synthase + ATP <=> adenylyl-[glutamine synthase] + diphosphate (adenylylation reaction)
Activators (+): Gln (C-terminal truncation constructs are dependent on Gln for full adenylylation activity); Gln (wild-tpye AT needs both signal transduction protein PII and Gln to stimulate full adenylylation activity); signal transduction protein PII (wild-tpye AT needs both signal transduction protein PII and Gln to stimulate full adenylylation activity)
Variants: all C-terminal truncation constructs are dependent on Gln for full adenylylation activity; mAbs to AT are used to demonstrate that signal transduction protein PII and signal transduction protein PII-UMP probably bind in the central regulatory domain between residues 466 and 507 to stimulate the adenylylation and deadenylylation reactions, respectively; solubility and enzymatic analysis of several deletion constructs of AT show that AT has three domains: the two activity domains and a central, probably regulatory, domain connected by interdomain Q-linkers (N-Q1-R-Q2-C), the various constructs which have the opposing domain removed, all retain their activity in the absence of their nitrogen status indicator signal transduction protein PII or signal transduction protein PII-UMP
Temperature optimum: 30 °C (assay at)
Cloning: cloned in Escherichia coli DH5alpha, TG1 and JM109
Names used: adenylyltransferase

Jonsson, A.; Teixeira, P.F.; Nordlund, S. A novel peroxiredoxin activity is located within the C-terminal end of Rhodospirillum rubrum adenylyltransferase (2008), J. Bacteriol., 190, 434-437.
Organisms: Rhodospirillum rubrum
Substrates and products: ATP + [L-glutamate:ammonia ligase (ADP-forming)] <=> diphosphate + [L-glutamate:ammonia ligase (ADP-forming)]-(AMP)
Cofactors: ATP
Names used: adenylyltransferase; GlnE (has also peroxiredoxin activity through the carboxyl-terminal alkyl hydroperoxide reductase/thiol-specific antioxidant domain)

Hotter, G.S.; Mouat, P.; Collins, D.M. Independent transcription of glutamine synthetase (glnA2) and glutamine synthetase adenylyltransferase (glnE) in Mycobacterium bovis and Mycobacterium tuberculosis (2008), Tuberculosis, 88, 382-389.
Organisms: Mycobacterium tuberculosis, Mycobacterium tuberculosis H37Rv, Mycobacterium tuberculosis variant bovis, Mycobacterium tuberculosis variant bovis AF2122/97
Substrates and products: ATP + [L-glutamate:ammonia ligase (ADP-forming)] -> diphosphate + [L-glutamate:ammonia ligase (ADP-forming)]-(AMP) [Mycobacterium tuberculosis, Mycobacterium tuberculosis variant bovis, Mycobacterium tuberculosis H37Rv, Mycobacterium tuberculosis variant bovis AF2122/97]
Cofactors: ATP [Mycobacterium tuberculosis, Mycobacterium tuberculosis variant bovis]
Names used: glutamine synthetase adenylyltransferase [Mycobacterium tuberculosis, Mycobacterium tuberculosis variant bovis]

Jiang, P.; Ninfa, A.J. Reconstitution of Escherichia coli glutamine synthetase adenylyltransferase from N-terminal and C-terminal fragments of the enzyme (2009), Biochemistry, 48, 415-423.
Organisms: Escherichia coli
Natural substrates and products: ADP + glutamine synthetase <=> adenyl-[glutamine synthetase] + phosphate
Cofactors: ATP
Activators (+): glutamine (adenylyltransferase activity); PII signal transduction protein (adenylyltransferase activity); PII-UMP (adenylyl-removing activity)
Inhibitors (-): glutamine (adenylyl-removing activity); PII signal transduction protein (adenylyl-removing activity); PII-UMP (adenylyltransferase activity)
Function: physiological function (the adenylyltransferase and its substrate glutamine synthetase are part of a signal transduction system that includes two additional proteins, uridylyltransferase/uridylyl-removing enzyme and the PII protein)
Names used: glutamine synthetase adenylyltransferase; GS ATase

Xu, Y.; Carr, P.D.; Vasudevan, S.G.; Ollis, D.L. Structure of the adenylylation domain of E. coli glutamine synthetase adenylyl transferase: Evidence for gene duplication and evolution of a new active site (2010), J. Mol. Biol., 396, 773-784.
Organisms: Escherichia coli
Protein: glnE (P30870)
Natural substrates and products: ATP + glutamine synthetase -> glutamine synthetase-AMP + diphosphate (the enzyme has two activities, adenylyl removase and adenylyl transferase, which are located in distinct catalytic domains that are separated by a regulatory domain); glutamine synthetase-AMP + phosphate -> ADP + glutamine synthetase (the enzyme has two activities, adenylyl removase and adenylyl transferase, which are located in distinct catalytic domains that are separated by a regulatory domain)
Cofactors: ATP
Activators (+): signal transduction protein PII
Function: physiological function (the adenylyltransferase is part of the cascade that regulates the activity of glutamine synthetase, a key compound of the cells machinery for the uptake of ammonia)
Crystal structure: structure of the N-terminal domain, residues 1-440, containing the regulatory and the adenylyl transferase domains, to 2.4 A resolution. Deduction of a model of the complete enzyme and a model for the complex with glutamine synthetase and the nitrogen signal transduction protein PII; the structure of the C-terminal fragment, containing residues 449-946, of glutamine synthetase adenylyl transferase is determined to a resolution of 2.4 A
Names used: ATASE; ATP:[L-glutamate:ammonia ligase (ADP-forming)] adenylyl transferase; GlnE; glutamine synthetase adenylyl transferase; glutamine synthetase ATase

Van Dommelen, A.; Spaepen, S.; Vanderleyden, J. Identification of the glutamine synthetase adenylyltransferase of Azospirillum brasilense (2009), Res. Microbiol., 160, 205-212.
Organisms: Azospirillum brasilense
Protein: A7Y9V0
Natural substrates and products: ATP + glutamine synthetase <=> adenylated glutamine synthetase + diphosphate
Cofactors: ATP
pH optimum: 7.5 (activity assay)
Temperature optimum: 27 °C (activity assay)
Cloning: the plasmids pGEM-T Easy, pSUP202 and pRK2073 are used
Names used: GlnE; glutamine synthetase adenylyltransferase

Rehm, N.; Buchinger, S.; Strösser, J.; Dotzauer, A.; Walter, B.; Hans, S.; Bathe, B.; Schomburg, D.; Krämer, R.; Burkovski, A. Impact of adenylyltransferase GlnE on nitrogen starvation response in Corynebacterium glutamicum (2010), J. Biotechnol., 145, 244-252.
Organisms: Corynebacterium glutamicum
Protein: glnE (Q79VE2)
Function: physiological function (enzyme gene glnE deletion leads to a loss of activity regulation of glutamine synthetase. Additionally, the glnE mutation causes a nitrogen limitation response on the transcript level as well. Induction of the nitrogen starvation response in the mutant strain is unusually weak and signal transduction protein GlnK is present in adenylylated form even without nitrogen starvation)

Jiang, P.; Peliska, J.; Ninfa, A. The regulation of Escherichia coli glutamine synthetase revisited: Role of 2-ketoglutarate in the regulation of glutamine synthetase adenylylation state (1998), Biochemistry, 37, 12802-12810.
Organisms: Escherichia coli
Substrates and products: the bifunctional adenylyltransferase ATase, product of glnE, catalyzes the adenylylation of glutamine synthetase and the deadenylylation of glutamine synthetase-AMP, reaction of EC 2.7.7.89. The adenylylation reaction is activated by PII signal transduction protein, while the deadenylylation reaction requires PII-UMP. Both of these reactions are stimulated by 2-ketoglutarate and ATP; [L-glutamate:ammonia ligase (ADP-forming)]-O4-(5'-adenylyl)-L-tyrosine + H2O -> adenylate + [L-glutamate:ammonia ligase (ADP-forming)]-L-tyrosine

Rhee, S.; Park, S.; Koo, J. The role of adenylyltransferase and uridylyltransferase in the regulation of glutamine synthetase in Escherichia coli (1985), Curr. Top. Cell. Regul., 27, 221-232.
Organisms: Escherichia coli
Expression: down-regulated (gene expression is slightly repressed under nitrogen-excess conditions, and the repression is more pronounced under excess nitrogen plus carbon-limiting conditions. Variations in the concentration of uridylyltransferase and adenylyltransferase also affect the rate of glutamine synthetase synthesis)

Jaggi, R.; Van Heeswijk, W.; Westerhoff, H.; Ollis, D.; Vasudevan, S. The two opposing activities of adenylyl transferase reside in distinct homologous domains, with intramolecular signal transduction (1997), EMBO J., 16, 5562-5571.
Organisms: Escherichia coli
Protein: glnE (P30870)
Activators (+): glutamine (activates the adenylylation reaction of the AT-C domain); signal transduction protein PII (the adenylylation activity of AT-C is independent of PII (or PII-UMP), whereas in the intact enzyme PII is required for this activity)
Variants: construcution of truncation mutants corresponding to amino acids 1423 (AT-N) and 425945 (AT-C). AT-N carries a deadenylylation activity, reaction of EC 2.7.7.89, and AT-C carries an adenylylation activity

Carroll, P.; Pashley, C.; Parish, T. Functional analysis of GlnE, an essential adenylyl transferase in Mycobacterium tuberculosis (2008), J. Bacteriol., 190, 4894-4902.
Organisms: Mycobacterium tuberculosis, Mycobacterium tuberculosis H37Rv
Function: physiological function (in the presence of L-methionine sulfoximine, an inhibitor, and glutamine supplementation, a null mutant is able to grow similarly to the wild type. The GlnE mutant is able to survive and grow for extended periods in liquid medium, but not on solid medium, in the absence of glutamine synthetase inhibition) [Mycobacterium tuberculosis]
Variants: D438Y/R657S/S684K (temperature-sensitive mutant) [Mycobacterium tuberculosis]; D720A (mutation in the adenylylation domain, compromises activity. Strain shows reduced growth rates in the low-ammonia- and glutamine-containing media) [Mycobacterium tuberculosis]; D732A (mutation in the adenylylation domain, mutation does not completely abrogate the enzyme activity) [Mycobacterium tuberculosis]; V921Q (temperature-sensitive mutant) [Mycobacterium tuberculosis]
Names used: GlnE [Mycobacterium tuberculosis]

Fink, D.; Falke, D.; Wohlleben, W.; Engels, A. Nitrogen metabolism in Streptomyces coelicolor A3(2): Modification of glutamine synthetase I by an adenylyltransferase (1999), Microbiology, 145, 2313-2322.
Organisms: Streptomyces coelicolor, Streptomyces coelicolor A3(2)
Protein: glnE (Q8CK02) [Streptomyces coelicolor, Streptomyces coelicolor A3(2)]
Function: physiological function (the glutamine synthetase I activity of the glnE mutant is not down-regulated after an ammonium shock. However, the glutamine synthetase I activity of wild-type cells decreases to 60% of the original activity. GlnE mutants are glutamine prototrophic. The mutant has lost the ability for covalent glutamine synthetase I modification by adenylylation and shows an imbalance in the glutamine:glutamate ratio) [Streptomyces coelicolor]
Names used: GlnE [Streptomyces coelicolor]

Van Heeswijk, W.; Hoving, S.; Molenaar, D.; Stegeman, B.; Kahn, D.; Westerhoff, H. An alternative P(II) protein in the regulation of glutamine synthetase in Escherichia coli (1996), Mol. Microbiol., 21, 133-146.
Organisms: Escherichia coli
Protein: glnE (P30870)
Expression: gene GlnE is cotranscribed with another gene, orfXE. All three Gln regulatory genes, uridylyl-transferase (GlnD), the PII protein (GlnB), and adenyly I-transferase (gInE) are constitutively expressed at a low level, i.e. their expression is independent of the nitrogen status and the RNA polymerase sigma factor

Theron, A.; Roth, R.L.; Hoppe, H.; Parkinson, C.; van der Westhuyzen, C.W.; Stoychev, S.; Wiid, I.; Pietersen, R.D.; Baker, B.; Kenyon, C.P. Differential inhibition of adenylylated and deadenylylated forms of M. tuberculosis glutamine synthetase as a drug discovery platform (2017), PLoS ONE, 12, e0185068 .
Organisms: Mycobacterium tuberculosis, Mycobacterium tuberculosis H37Rv
Protein: glnE (P9WN27) [Mycobacterium tuberculosis, Mycobacterium tuberculosis H37Rv]
Natural substrates and products: ATP + [glutamine synthetase]-L-tyrosine -> diphosphate + [glutamine synthetase]-O4-(5'-adenylyl)-L-tyrosine [Mycobacterium tuberculosis, Mycobacterium tuberculosis H37Rv]
Cloning: co-expressed with Mycobacterium tuberculosis glutamine synthetase in Escherichia coli BL21 lambda(DE3) cells lacking glutamine synthetase and adenylyltransferase genes [Mycobacterium tuberculosis]
Names used: adenylyltransferase [Mycobacterium tuberculosis]; ATASE [Mycobacterium tuberculosis]; GlnE [Mycobacterium tuberculosis]